Organism: Homo sapiens
Assembly: Heterodimer

Components:
BACH1 (Transcription regulator protein BACH1, UniProt O14867), 1 copy
MAFK (Transcription factor MafK, UniProt O60675), 1 copy

Evidence: biological system reconstruction evidence based on paralogy evidence used in manual assertion (ECO:0005546)
References: PMID 23661758, PMID 28186491, PMID 33809182, PMID 33897412, PMID 19011633

Complex: bZIP transcription factor complex, BACH1-MAFK
Complex Portal accession: CPX-2493

Transcription factor complex which binds to a specific DNA consensus sequence to regulate transcription. The DNA recognition sequence depends on the composition of the bZIP dimer with the complex either binding to the preferred region of one of the partners or to a novel bZIP cognate site. Acts as a transcriptional repressor binding to the MARE (Maf recognition element) site in gene promoters, thus repressing the expression of NFE2L2 (Q16236) target genes which play a key role in the response to oxidative stress. Represses the transcription of heme oxygenase 1 (P09601) under low heme conditions. When free heme levels rise, activated NFE2L2 partners with MAF proteins to enable transactivation of HMOX1. Heme binds to BACH1 and heme-bound BACH1 undergoes nuclear export and ubiquitin-dependent degradation.

Properties: Dimerization is mediated by the basic leucine-zipper (bZIP) 60-80 amino acid domain, consisting of a highly conserved DNA binding basic region and a more diversified leucine zipper dimerization region. The latter domain adopts an alpha helical structure where leucine, or leucine-like, side chains line up on the same side of the helix and interact with the alpha helix of the leucine zipper of the other family member to enable dimer formation. DNA binding specificity appears to be linked to low-affinity binding sites which guide transcription factors to their cognate target sites.

Gene Ontology: RNA polymerase II transcription regulator complex (GO:0090575); negative regulation of transcription by RNA polymerase II (GO:0000122); RNA polymerase II transcription regulatory region sequence-specific DNA binding (GO:0000977); DNA-binding transcription repressor activity, RNA polymerase II-specific (GO:0001227); nucleus (GO:0005634)